Curated chemical-gene interactions, Comparative Toxicogenomics Database
Organism: Homo sapiens

The compound analog results in increased activity of protein:
- CASP3, CASP7, CASP9 (PMID 25684395)

The compound results in decreased activity of protein:
- IL1B (PMID 16390820)

The compound results in increased phosphorylation of protein:
- MAPK8 (PMID 19954754)

The compound results in increased expression of mRNA:
- NGF (PMID 19954754)

The compound results in increased expression of protein:
- NGF (PMID 19954754)

The compound results in decreased degradation of mRNA:
- NOS3 (PMID 15721014)

The compound analog results in increased cleavage of protein:
- PARP1 (PMID 25684395)

Interactions in context:
- the compound inhibits the reaction [Iron-Dextran Complex results in decreased activity of CAT protein] (PMID 32135237)
- the compound inhibits the reaction [cobaltous chloride results in increased expression of FLT1 mRNA] (PMID 24840734)
- the compound inhibits the reaction [cobaltous chloride results in increased expression of FLT1 protein] (PMID 24840734)
- the compound inhibits the reaction [HIF1A protein binds to VEGFA promoter] (PMID 17889387)
- [the compound inhibits the reaction [HIF1A protein binds to VEGFA promoter]] which affects the expression of VEGFA mRNA (PMID 17889387)
- the compound inhibits the reaction [Oxygen deficiency results in increased expression of HIF1A mRNA] (PMID 17889387)
- the compound inhibits the reaction [Oxygen deficiency results in increased expression of HIF1A protein] (PMID 17889387)
- the compound inhibits the reaction [Lipopolysaccharides results in increased expression of IL1B mRNA] (PMID 36343683)
- the compound inhibits the reaction [Lipopolysaccharides results in increased expression of IL1B protein] (PMID 36343683)
- the compound inhibits the reaction [[Pilocarpine co-treated with Lithium] results in increased expression of IL1B mRNA] (PMID 19951488)
- the compound inhibits the reaction [[Pilocarpine co-treated with Lithium] results in increased expression of IL1B protein] (PMID 19951488)
- the compound inhibits the reaction [mevastatin results in increased phosphorylation of MAPK8 protein] (PMID 39431643)
- the compound inhibits the reaction [mevastatin results in increased phosphorylation of MAPK9 protein] (PMID 39431643)
- pyrazolanthrone inhibits the reaction [the compound results in increased expression of NGF mRNA] (PMID 19954754)
- pyrazolanthrone inhibits the reaction [the compound results in increased expression of NGF protein] (PMID 19954754)
- U 0126 inhibits the reaction [the compound results in increased expression of NGF mRNA] (PMID 19954754)
- U 0126 inhibits the reaction [the compound results in increased expression of NGF protein] (PMID 19954754)
- the compound inhibits the reaction [Oxygen deficiency results in increased expression of VEGFA mRNA] (PMID 17889387)
- the compound inhibits the reaction [Oxygen deficiency results in increased expression of VEGFA protein] (PMID 17889387)

Effects on cell and tissue processes:
- the compound inhibits the reaction [cobaltous chloride results in decreased angiogenesis], in Human Umbilical Vein Endothelial Cells (PMID 24840734)
- benzyloxycarbonyl-valyl-alanyl-aspartic acid analog inhibits the reaction [the compound analog results in increased apoptotic process], in Esophagus, Cell Line, Tumor (PMID 25684395)
- the compound analog results in increased apoptotic process, in Esophagus, Cell Line, Tumor (PMID 25684395)
- benzoylcarbonyl-aspartyl-glutamyl-valyl-aspartyl-fluoromethyl ketone inhibits the reaction [the compound analog results in decreased cell population proliferation], in Esophagus, Cell Line, Tumor (PMID 25684395)
- benzyloxycarbonyl-leucyl-glutamyl-histidyl-aspartic acid fluoromethyl ketone inhibits the reaction [the compound analog results in decreased cell population proliferation], in Esophagus, Cell Line, Tumor (PMID 25684395)
- the compound analog affects cell population proliferation, in Stomach, Epithelial Cells, Cell Line (PMID 25684395)
- the compound analog results in decreased cell population proliferation, in Esophagus, Cell Line, Tumor (PMID 25684395)
- the compound inhibits the reaction [Iron-Dextran Complex results in increased lipid oxidation], in Human Umbilical Vein Endothelial Cells (PMID 32135237)
- the compound inhibits the reaction [[Iron-Dextran Complex results in increased lipid oxidation] which results in increased abundance of Malondialdehyde], in Human Umbilical Vein Endothelial Cells (PMID 32135237)
- the compound inhibits the reaction [mevastatin results in increased NAD(P)H oxidase H2O2-forming activity], in Heart, Fibroblasts, Cells, Cultured (PMID 39431643)
- the compound inhibits the reaction [Iron-Dextran Complex results in increased negative regulation of glutathione peroxidase activity], in Human Umbilical Vein Endothelial Cells (PMID 32135237)
- the compound inhibits the reaction [Iron-Dextran Complex results in increased negative regulation of mitochondrial membrane potential], in Human Umbilical Vein Endothelial Cells (PMID 32135237)
- the compound inhibits the reaction [Iron-Dextran Complex results in increased negative regulation of superoxide dismutase activity], in Human Umbilical Vein Endothelial Cells (PMID 32135237)
- the compound inhibits the reaction [Iron-Dextran Complex results in increased positive regulation of mitochondrial membrane permeability involved in apoptotic process], in Human Umbilical Vein Endothelial Cells (PMID 32135237)
- the compound inhibits the reaction [Iron-Dextran Complex results in increased positive regulation of reactive oxygen species biosynthetic process], in Human Umbilical Vein Endothelial Cells (PMID 32135237)
- Acetylcysteine inhibits the reaction [the compound analog results in increased reactive oxygen species metabolic process], in Esophagus, Cell Line, Tumor (PMID 25684395)
- the compound analog results in increased reactive oxygen species metabolic process, in Esophagus, Cell Line, Tumor (PMID 25684395)
- the compound inhibits the reaction [cobaltous chloride results in increased reactive oxygen species metabolic process], in Trophoblasts, Cell Line (PMID 24840734)
- the compound inhibits the reaction [[mevastatin results in increased reactive oxygen species metabolic process] which results in increased abundance of Reactive Oxygen Species], in Heart, Fibroblasts, Cells, Cultured (PMID 39431643)
- the compound analog affects regulation of mitochondrial membrane potential, in Esophagus, Cell Line, Tumor (PMID 25684395)

Compound: Edaravone (MeSH D000077553)
